Pathway: mannosylfructose biosynthesis
Organism: Agrobacterium fabrum (strain C58 / ATCC 33970) (Agrobacterium tumefaciens (strain C58))

Class: Carbohydrate metabolism

Sub-pathway: beta-D-fructofuranosyl alpha-D-mannopyranoside from D-fructose 6-phosphate and GDP-alpha-D-mannose
Step 1 of 2: Mannosylfructose-phosphate synthase, gene mfpsA (Atu0661), UniProt A7TZT2, EC 2.4.1.246
  beta-D-fructose 6-phosphate + GDP-alpha-D-mannose = beta-D-fructofuranosyl alpha-D-mannopyranoside 6(F)-phosphate + GDP + H(+) [RHEA:26039] PMID:17728402
  Cofactors: Mg(2+), Mn(2+)
  Evidence for the pathway: experimental (PMID:17728402)
Step 2 of 2: Mannosylfructose-phosphate phosphatase, gene mfppA (Atu0660), UniProt A9CK30, EC 3.1.3.79
  beta-D-fructofuranosyl alpha-D-mannopyranoside 6(F)-phosphate + H2O = beta-D-fructofuranosyl alpha-D-mannopyranoside + phosphate [RHEA:26019] PMID:17728402
  Regulation: Inhibited by the phosphatase inhibitors fluoride, molybdate and orthovanadate.
  Evidence for the pathway: experimental (PMID:17728402)
